Chaperone protein ClpB (clpB, b2592, UniProt P63284)

Organism: Escherichia coli K-12 MG1655
General function: response to unfolded protein
Specific function: Part of a stress-induced multi-chaperone system, it is involved in the recovery of the cell from heat-induced damage, in cooperation with DnaK, DnaJ and GrpE. Acts before DnaK, in the processing of protein aggregates. Protein binding stimulates the ATPase activity; ATP hydrolysis unfolds the denatured protein aggregates, which probably helps expose new hydrophobic binding sites on the surface of ClpB-bound aggregates, contributing to the solubilization and refolding of denatured protein aggregates by DnaK.

Gene Ontology
Function: ATP binding; cytosol; identical protein binding; membrane; protein processing; response to heat; response to unfolded protein